Ligand: poststatin
Type: natural product

Targets:
- cathepsin B [CTSB] (inhibitor, inhibition; human; PMID 8931723)
- elastase, neutrophil expressed [ELANE] (inhibitor, inhibition; human; PMID 8931723)
- prolyl endopeptidase [PREP] (inhibitor, inhibition; human; PMID 8931723)